Schematic model for SIRT3-induced autophagy and its underlying mechanism in SH-SY5Y cells following rotenone treatment
SIRT3 Protects Rotenone-induced Injury in SH-SY5Y Cells by Promoting Autophagy through the LKB1-AMPK-mTOR Pathway. Meng Zhang, et al. Aging Dis. 2018 Apr;9(2):273-286. PMC5963348, F7

A schematic model for SIRT3-induced autophagy and its underlying mechanism in SH-SY5Y cells following rotenone treatment. SIRT3 overexpression leads to an acceleration of LKB1 activation (phosphorylation) and downstream AMPK activation, thus decreasing mTOR phosphorylation and initiating an autophagic response. In a rotenone-induced Parkinson cell model, there is enhanced α-synuclein aggregation, accelerated oxidative stress and increased mitochondria dysfunction. With SIRT3 overexpression and induced autophagic levels, these injuries are ameliorated. Blocking autophagy using 3-MA abolished the protective effect. Our results suggest that SIRT3 protects cells from rotenone by generating autophagy. The LKB1-AMPK-mTOR pathway is involved in the generation.

Automatic matches of the figure's words to Homo sapiens gene names (unchecked): ROS1, SIRT3, MTOR
Automatic matches of the figure's words to Mus musculus gene names (unchecked): Ros1, Sirt3, Mtor
